MDP1 (magnesium-dependent phosphatase 1)
Signalling relations curated in SPIKE. Organism: Homo sapiens.

- Interacts with: POLG2 [PMID 16263719]; SYT17 (Y2H) [PMID 16189514]